MNXR170217: reaction in the MetaNetX namespace

Reaction: 3-O-(alpha-D-mannosyl)-L-threonyl-[protein] + UDP-N-acetyl-alpha-D-glucosamine = 3-O-(N-acetyl-beta-D-glucosaminyl-(1->2)-alpha-D-mannosyl)-L-threonyl-[protein] + UDP
Not balanced or not checked.
Compounds:
- 3-O-(alpha-D-mannosyl)-L-threonyl-[protein] (MNXM1090672; rheaG:13547)
- UDP-N-acetyl-alpha-D-glucosamine (MNXM1104529; chebi:57705), C17H25N3O17P2, charge -2, SMILES CC(=O)N[C@H]1[C@@H](OP(=O)([O-])OP(=O)([O-])OC[C@H]2O[C@@H](N3C=CC(=O)NC3=O)[C@H](O)[C@@H]2O)O[C@H](CO)[C@@H](O)[C@@H]1O
- 3-O-(N-acetyl-beta-D-glucosaminyl-(1->2)-alpha-D-mannosyl)-L-threonyl-[protein] (MNXM1090737; rheaG:13802)
- UDP (MNXM1102128; chebi:58223), C9H11N2O12P2, charge -3, SMILES O=C1C=CN([C@@H]2O[C@H](COP(=O)([O-])OP(=O)([O-])[O-])[C@@H](O)[C@H]2O)C(=O)N1

The same reaction in each source database:
- Rhea 54128: 3-O-(alpha-D-mannosyl)-L-threonyl-[protein] + UDP-N-acetyl-alpha-D-glucosamine = 3-O-(N-acetyl-beta-D-glucosaminyl-(1->2)-alpha-D-mannosyl)-L-threonyl-[protein] + UDP + H(+)
